MNXR114894: 2'-deoxymugineic acid:NAD(P)+ 3''-oxidoreductase

Reaction: NAD(P) + 2'-deoxymugineate = NAD(P)H + 3''-deamino-3''-oxonicotianamine
Not balanced or not checked.
EC numbers: 1.1.1.285 (3''-deamino-3''-oxonicotianamine reductase)

The same reaction in each source database:
- MetaCyc 1.1.1.285-RXN: 2'-deoxymugineate + NAD(P)+ <= 3''-deamino-3''-oxonicotianamine + NAD(P)H + H+
- ModelSEED rxn16884 (2'-deoxymugineic acid:NAD(P)+ 3''-oxidoreductase; 1.1.1.285-RXN.c; 3''-deamino-3''-oxonicotianamine reductase): 2'-Deoxymugineic acid + NAD-P-OR-NOP = H+ + 3''-Deamino-3''-oxonicotianamine + NADH-P-OR-NOP
